Pathway figure: Heme synthesis pathway in animal cells
Paper: 5-aminolevulinic acid combined with ferrous ion reduces adiposity and improves glucose tolerance in diet-induced obese mice via enhancing mitochondrial function. Urara Ota, et al. BMC Pharmacol Toxicol. 2017;18:7. PMC5278573, Fig. 1

Caption: Heme synthesis pathway in animal cells. ALA is synthesized by the condensation of glycine and succinyl CoA via mitochondrial ALA synthase. The polymerization of 8 molecules of ALA in several subsequent steps produces protoporphyrin IX (PpIX). Heme is synthesized by the insertion of a ferrous ion into PpIX, and incorporated into proteins to produce heme-proteins such as hemoglobin, cytochrome, and P450
